One subsystem of Bordbar2011_TissueSpecific-Adipocyte_MetabolicNetwork (BioModels MODEL1111070000), a genome-scale metabolic model of Homo sapiens: 20 reactions and 23 genes.

reaction | equation | compartment | EC | gene rule | PMID
alcohol dehydrogenase (ethanol, NADP), forward reaction | Ethanol + NADP+ => Acetaldehyde + H+ + NADPH | cytoplasm | - | NM_153326.1 or NM_006066.2 | -
aldehyde dehydrogenase (acetaldehyde, NAD) | Acetaldehyde + H2O + NAD+ => Acetate + 2 H+ + NADH | cytoplasm | 1.2.1.3, 1.2.1.5 | NM_000696.2 | -
C-4 methyl sterol oxidase NADH | 4-Methylzymosterol intermediate 2 + NAD+ + O2 => CO2 + H+ + NADH + zymosterone | endoplasmic_reticulum | - | NM_006745.3 or NM_001017369.1 | -
7-dehydrocholesterol reductase | 7-Dehydrodesmosterol + H+ + NADPH => Desmosterol + NADP+ | endoplasmic_reticulum | - | NM_001360.1 | -
delta24-sterol reductase | Desmosterol + H+ + NADPH => Cholesterol + NADP+ | endoplasmic_reticulum | - | NM_014762.2 | -
7-dehydrocholesterol reductase | 7-Dehydrocholesterol + H+ + NADPH => Cholesterol + NADP+ | endoplasmic_reticulum | - | NM_001360.1 | -
H2O transport, mitochondrial | H2O [cytoplasm] <=> H2O [mitochondrion] | several | - | NM_001169.2 | -
Hydroxymethylglutaryl CoA synthase | Acetoacetyl-CoA + Acetyl-CoA + H2O => CoA + H+ + Hydroxymethylglutaryl-CoA | cytoplasm | - | NM_001098272.1 or NM_002130.4 | -
mevalonate kinase (atp) | ATP + (R)-Mevalonate => (R)-5-Phosphomevalonate + ADP + H+ | peroxisome | - | NM_000431.1 | -
phosphomevalonate kinase, reversible, peroxisome | (R)-5-Phosphomevalonate + ATP <=> (R)-5-Diphosphomevalonate + ADP | peroxisome | - | NM_006556.2 | -
diphosphomevalonate decarboxylase | (R)-5-Diphosphomevalonate + ATP => ADP + CO2 + Isopentenyl diphosphate + Phosphate | peroxisome | - | - | -
isopentenyl-diphosphate D-isomerase, peroxisomal | Isopentenyl diphosphate <=> Dimethylallyl diphosphate | peroxisome | - | NM_004508.2 or NM_033261.2 | -
Squalene synthase, endoplasmic reticulum | 2 Farnesyl diphosphate + H+ + NADPH => NADP+ + 2 Diphosphate + Squalene | endoplasmic_reticulum | - | NM_004462.3 | -
Squalene epoxidase, endoplasmic reticular | H+ + NADPH + O2 + Squalene => (S)-Squalene-2,3-epoxide + H2O + NADP+ | endoplasmic_reticulum | - | NM_003129.3 | -
lanosterol synthase, endoplasmic reticulum | (S)-Squalene-2,3-epoxide => Lanosterol | endoplasmic_reticulum | - | NM_001001438.1 or NM_002340.3 | -
delta24-sterol reductase | H+ + NADPH + Zymosterol => NADP+ + Zymostenol | endoplasmic_reticulum | - | NM_014762.2 | -
3-beta-hydroxysteroid-delta(8),delta(7)-isomerase | Zymostenol <=> Lathosterol | endoplasmic_reticulum | - | NM_006579.1 | -
delta24-sterol reductase | 5alpha-Cholesta-7,24-dien-3beta-ol + H+ + NADPH => Lathosterol + NADP+ | endoplasmic_reticulum | - | NM_014762.2 | -
Hydroxymethylglutaryl CoA synthase (ir) | Acetoacetyl-CoA + Acetyl-CoA + H2O => CoA + H+ + Hydroxymethylglutaryl-CoA | mitochondrion | - | NM_005518.2 | -
hydroxymethylglutaryl-CoA lyase, mitochondrial | Hydroxymethylglutaryl-CoA => Acetoacetate + Acetyl-CoA | mitochondrion | 4.1.3.4 | NM_019036.1 or NM_001042406.1 or NM_000191.2 | -

Subsystem: Cholesterol Metabolism